# patchoulol synthase
EC 4.2.3.70
Class: Lyases > Carbon-oxygen lyases > Acting on phosphates
Systematic name: (2E,6E)-farnesyl-diphosphate diphosphate-lyase (patchoulol-forming)

Reaction:
* (2E,6E)-farnesyl diphosphate + H2O = patchoulol + diphosphate

Reactions in KEGG:
* trans,trans-Farnesyl diphosphate + H2O <=> Patchoulol + Diphosphate (R09629)

Substrates:
* (2E,6E)-farnesyl diphosphate; H2O

Products:
* patchoulol; diphosphate

Pathways:
* Sesquiterpenoid and triterpenoid biosynthesis (map00909)

Orthologs:
* patchoulol/alpha-guaiene/delta-guaiene synthase (TPS177, K15807)

History:
* EC 4.2.3.70 created 2011

References:
* Croteau R et al. Biosynthesis of the sesquiterpene patchoulol from farnesyl pyrophosphate in leaf  extracts of Pogostemon cablin (patchouli): mechanistic considerations. Arch Biochem Biophys 256:56-68 (1987) PMID:3038029
* Munck SL and Croteau R. Purification and characterization of the sesquiterpene cyclase patchoulol synthase from Pogostemon cablin. Arch Biochem Biophys 282:58-64 (1990) PMID:2171435
* Faraldos JA et al. Doubly deuterium-labeled patchouli alcohol from cyclization of singly labeled [2-(2)H(1)]farnesyl diphosphate catalyzed by recombinant patchoulol synthase. J Am Chem Soc 132:2998-3008 (2010) PMID:20148554
